Odad3 mouse PMID:38920681
Organism: Mus musculus
Type: Gene Ontology causal activity model

Activities:
1. activity of Odad3 [mutant phenotype: PMID 38920681]
   occurs in: sperm [PMID 38920681]
   is causally upstream of or within homeostasis of number of cells [mutant phenotype: PMID 38920681]
2. activity of Odad3 [mutant phenotype: PMID 38920681]
   occurs in: sperm [PMID 38920681]
   is causally upstream of or within cell morphogenesis [mutant phenotype: PMID 38920681]
3. activity of Odad3 [mutant phenotype: PMID 38920681]
   occurs in: sperm flagellum [PMID 38920681]
   is causally upstream of or within cilium organization [mutant phenotype: PMID 38920681]
4. activity of Odad3 [direct assay: PMID 38920681]
   occurs in: germ cell [PMID 38920681]
5. activity of Odad3 [direct assay: PMID 38920681]
   occurs in: testis [PMID 38920681]
6. activity of Odad3 [mutant phenotype: PMID 38920681]
   is causally upstream of or within spermatogenesis [mutant phenotype: PMID 38920681]
7. activity of Odad3 [mutant phenotype: PMID 38920681]
   is causally upstream of or within sperm motility [mutant phenotype: PMID 38920681]
8. activity of Odad3 [mutant phenotype: PMID 38920681]
   is causally upstream of or within seminiferous tubule development [mutant phenotype: PMID 38920681]
9. activity of Odad3 [mutant phenotype: PMID 38920681]
   is causally upstream of or within single fertilization [mutant phenotype: PMID 38920681]

Gene products: Odad3